# TRPM7
Class: voltage-gated ion channel
Family: Transient Receptor Potential channels (TRP); ChaK subfamily
Genes: human TRPM7; mouse Trpm7; rat Trpm7

Ligands:
Endogenous: H+ (activator, potentiation, non-selective; pEC50 4.5; human; PMID 16009728)
Endogenous: PIP2 (activator, agonist; rat; PMID 11941371)
Approved drug: fingolimod (channel blocker, inhibition; pIC50 6.1; mouse; PMID 23145923)
Approved drug: nafamostat (channel blocker, inhibition; pIC50 3.2; human; Reversible inhibition, voltage and divalent cation dependent; PMID 21122141)
2-APB (activator, activation, non-selective; mouse; PMID 16636202)
naltriben (activator, activation; human; PMID 24633576)
2-APB (channel blocker, inhibition, non-selective; pIC50 3.8; mouse; Reversible inhibition; PMID 16636202)
La3+ (channel blocker, antagonist, non-selective; mouse; PMID 11161216)
Mg2+ (channel blocker, antagonist, non-selective; pIC50 2.5; mouse; Reversible inhibition; PMID 11385574)
NS8593 (channel blocker, inhibition; pIC50 5.8; mouse; PMID 22242975)
carvacrol (channel blocker, inhibition, non-selective; pIC50 3.5; mouse; Reversible inhibition; PMID 19135721)
spermine (channel blocker, inhibition, non-selective; pKi 5.6; rat; Reversible, voltage dependent inhibition in RBL2H3 rats; PMID 12149283)
sphingosine (channel blocker, inhibition; pIC50 6.2; mouse; PMID 23145923)
waixenicin A (channel blocker, inhibition; pIC50 4.8-5.2; mouse; Irreversible, [Mg2+]i dependent: IC50=7µM in the absence of free [Mg2+]i), IC50=16µM at 700µM free [Mg2+]i),; PMID 21926172)